MNXR202596: reaction in the MetaNetX namespace

Reaction: 2-(9Z-octadecenoyl)-glycerol + H(+) + octadecanoate = 1-octadecanoyl-2-(9Z-octadecenoyl)-sn-glycerol + H2O
Mass and charge balanced.
Compounds:
- 2-(9Z-octadecenoyl)-glycerol (MNXM12267; chebi:73990), C21H40O4, charge 0, SMILES CCCCCCCC/C=C\CCCCCCCC(=O)OC(CO)CO
- H(+) (MNXM1; mnx:PROTON), H, charge 1, SMILES [H+]
- octadecanoate (MNXM236; chebi:25629), C18H35O2, charge -1, SMILES CCCCCCCCCCCCCCCCCC(=O)[O-]
- 1-octadecanoyl-2-(9Z-octadecenoyl)-sn-glycerol (MNXM150136; chebi:75468), C39H74O5, charge 0, SMILES CCCCCCCC/C=C\CCCCCCCC(=O)O[C@@H](CO)COC(=O)CCCCCCCCCCCCCCCCC
- H2O (WATER; mnx:WATER), H2O, charge 0, SMILES [H]O[H]

The same reaction in each source database:
- Rhea 77103: 1-octadecanoyl-2-(9Z-octadecenoyl)-sn-glycerol + H2O = 2-(9Z-octadecenoyl)-glycerol + octadecanoate + H(+)
